CD177 antigen
KEGG ortholog K06552
Symbol: CD177, PRV1

Functional classification:
  KEGG Orthology (KO) > Brite Hierarchies > Protein families: signaling and cellular processes > CD molecules
  CD molecules > Proteins

Genes in model organisms:
  Homo sapiens (human): CD177
  Mus musculus (house mouse): Cd177

References:
  Temerinac S et al. Cloning of PRV-1, a novel member of the uPAR receptor superfamily, which is overexpressed in polycythemia rubra vera. Blood 95:2569-76 (2000)
  Sachs UJ et al. The neutrophil-specific antigen CD177 is a counter-receptor for platelet endothelial cell adhesion molecule-1 (CD31). J Biol Chem 282:23603-12 (2007) doi:10.1074/jbc.M701120200
